L-Citramalyl-CoA (cpd00743) in ModelSEED biochemistry

formula C26H37N7O20P3S, charge -5, mass 893.0; SMILES CC(O)(CC(=O)SCCNC(=O)CCNC(=O)[C@H](O)C(C)(C)COP(=O)([O-])OP(=O)([O-])OC[C@H]1O[C@@H](n2cnc3c(N)ncnc32)[C@H](O)[C@@H]1OP(=O)([O-])[O-])C(=O)[O-]; InChIKey XYGOWHUIVNMEIA-XBVYHAPZSA-I

Synonyms: (3S)-citramalyl-CoA; (3S)-Citramalyl-CoA; (S)-Citramalyl-CoA; 3'-phosphonatoadenosine 5'-{3-[(3R)-4-({3-[(2-{[(3S)-3-carboxylato-3-hydroxybutanoyl]sulfanyl}ethyl)amino]-3-oxopropyl}amino)-3-hydroxy-2,2-dimethyl-4-oxobutyl] diphosphate}

KEGG C01011; MetaCyc CPD-627; ChEBI 58668; BiGG citmcoa__L

Formed in:
- Acetyl-CoA + Citramalate <=> Acetate + L-Citramalyl-CoA (rxn02120, EC 2.8.3.11)
- Acetyl-CoA + S-Citramalate <=> Acetate + L-Citramalyl-CoA (rxn02257, EC 2.8.3.11)
- Succinyl-CoA + S-Citramalate <=> Succinate + L-Citramalyl-CoA (rxn02258, EC 2.8.3.7)
- H2O + Mesaconyl-C4-CoA <=> L-Citramalyl-CoA (rxn16142, EC 4.2.1.153)
Consumed in:
- L-Citramalyl-CoA <=> Pyruvate + Acetyl-CoA (rxn00177, EC 4.1.3.24, 4.1.3.25)
- L-Citramalyl-CoA <=> H2O + Itaconyl-CoA (rxn01805, EC 4.2.1.56)